AGEs-Cyr61-VEGF pathway observed in this study
Advanced glycation end products promote VEGF expression and thus choroidal neovascularization via Cyr61-PI3K/AKT signaling pathway. Lijuan Sun, et al. Sci Rep. 2017;7:14925. PMC5668426, Figure 7

Schematic model of the AGEs-Cyr61-VEGF pathway observed in this study. AGEs binds to RAGE on ARPE-19 cell and induces the activation of JNK. Then, activated JNK enhances Cyr61 expression via activation of the Stat 3. Next, the increased Cyr61 induces VEGF secretion modulated by PI3K-Akt signaling pathway. Finally, angiogenic factor (e.g. VEGF, MMPs) stimulation induces choroidal neovascularization. However, how the induced CYR61 acts on RF/6A cell regulates MMPs expression remains to be determined. ROS, reactive oxygen species; JNK, reactive oxygen species; FAK, focal adhesion kinase.

Possible Homo sapiens genes, matched automatically to the figure's text: MMP2, MMP13, STAT3, RPE
